Pathway: NAD(+) biosynthesis
Organism: Leptospira borgpetersenii serovar Hardjo-bovis (strain JB197)

Class: Cofactor biosynthesis

Sub-pathway: deamido-NAD(+) from nicotinate D-ribonucleotide
Step 1 of 1: Probable nicotinate-nucleotide adenylyltransferase, gene nadD (LBJ_2489), UniProt Q04Q93, EC 2.7.7.18
  nicotinate beta-D-ribonucleotide + ATP + H(+) = deamido-NAD(+) + diphosphate [RHEA:22860]
  Function: Catalyzes the reversible adenylation of nicotinate mononucleotide (NaMN) to nicotinic acid adenine dinucleotide (NaAD).
  Evidence for the pathway: by sequence model
